MNXR172669: 2-methylisoborneol synthase

Reaction: (2E)-geranyl diphosphate + H2O = Cyclic monoterpene + diphosphate
Not balanced or not checked.
Compounds:
- (2E)-geranyl diphosphate (MNXM100; chebi:58057), C10H17O7P2, charge -3, SMILES CC(C)=CCC/C(C)=C/COP(=O)([O-])OP(=O)([O-])[O-]
- H2O (WATER; mnx:WATER), H2O, charge 0, SMILES [H]O[H]
- Cyclic monoterpene (MNXM1100083; sabiorkM:30797)
- diphosphate (MNXM11; chebi:33019), HO7P2, charge -3, SMILES [H]OP(=O)([O-])OP(=O)([O-])[O-]
EC numbers: 4.2.3.118 (2-methylisoborneol synthase)

The same reaction in each source database:
- SABIO-RK 14858: H2O + Geranyl diphosphate = Diphosphate + Cyclic monoterpene
